pogza (ZFIN:ZDB-GENE-040914-76)
Organism: Danio rerio
Type: Gene Ontology causal activity model

Annotated activities:
- pogza acts causally upstream of or within central nervous system development [PMID 25533962]
- pogza acts causally upstream of or within spinal cord development [PMID 25533962]
- pogza acts causally upstream of or within otic vesicle development [PMID 25533962]
- pogza acts causally upstream of or within larval locomotory behavior [PMID 25533962]